Organism: Stenotrophomonas maltophilia (strain R551-3)

Sub-pathway: menaquinol from 1,4-dihydroxy-2-naphthoate
Step 2 of 2: Ubiquinone/menaquinone biosynthesis C-methyltransferase UbiE, gene ubiE (Smal_3460), UniProt B4SJ34, EC 2.1.1.163, 2.1.1.201
  a 2-demethylmenaquinol + S-adenosyl-L-methionine = a menaquinol + S-adenosyl-L-homocysteine + H(+) [RHEA:42640]
  a 2-methoxy-6-(all-trans-polyprenyl)benzene-1,4-diol + S-adenosyl-L-methionine = a 5-methoxy-2-methyl-3-(all-trans-polyprenyl)benzene-1,4-diol + S-adenosyl-L-homocysteine + H(+) [RHEA:28286]
  Evidence for the pathway: by sequence model

Pathway: menaquinone biosynthesis (quinol/quinone metabolism) in Stenotrophomonas maltophilia (strain R551-3).
